Slowed Heart Rate
Key event 2291, AOP-Wiki

Level of organisation: Tissue
Upstream events: Inhibition of Funny current (If); Reduced Pacemaker Activity in SA Node
Downstream events: Altered Cardiac Electrical Conduction
Taxa (evidence): human and other cells in culture (high)
Life stages: Conception to < Fetal (low)
Sex: Mixed (moderate)

Part of:
- Inhibition of Funny current (If) leading to Arrhythmias (AOP 560, as key event)
- HCN Channel Inhibition leading to Arrhythmias (AOP 562, as key event)

How it works:
Bradycardia, characterized by a slowed heart rate (less than 60 beats per minute in adults), results from disruptions in the heart's electrical conduction system or extrinsic factors influencing cardiac rhythm. Below is a description of the key events involved in the manifestation of bradycardia:

How it is measured or detected:
1. Clinical Measurements
a. Electrocardiogram (ECG)
- Purpose: The gold standard for detecting bradycardia and evaluating heart rhythm.
- Key Findings:
- Heart rate < 60 bpm (measured from R-R intervals).
- Prolonged PR interval (indicating slowed atrioventricular conduction).
- Sinus bradycardia: Normal P wave followed by a QRS complex.
- Bradyarrhythmias (e.g., AV blocks, junctional rhythms).
- Types:
- Resting ECG: Snapshot of heart rhythm at rest.
- Holter Monitor: Continuous 24–48-hour monitoring to detect intermittent bradycardia.
- Event Recorder: Used for longer-term monitoring in symptomatic patients.
b. Heart Rate Monitoring
- Purpose: Simplified method to detect bradycardia.
- Devices:
- Manual pulse check (radial or carotid artery).
- Wearable heart monitors (e.g., smartwatches, fitness trackers).
- Bedside monitors in clinical settings.
- Parameters: Beats per minute (bpm) measured over 30–60 seconds.
c. Stress Testing
- Purpose: To observe heart rate response to exercise.
- Findings:
- Bradycardia persisting during exercise indicates underlying pathology.
2. Electrophysiological Techniques
a. Electrophysiology Study (EPS)
- Purpose: Detailed mapping of the heart’s electrical conduction system.
- Procedure:
- Invasive catheter placement in the heart to measure conduction times and locate areas of delayed or blocked conduction.
- Application:
- Identifies the site of dysfunction (e.g., SA node, AV node, His-Purkinje system).
b. Optical Mapping
- Purpose: Visualizes electrical activity in cardiac tissues using voltage-sensitive dyes.
- Application:
- In research settings to detect localized slowing in conduction velocity or pacemaker activity.
3. Molecular and Cellular Measurements
a. Patch-Clamp Recording
- Purpose: Directly measures ion channel activity in isolated pacemaker cells or conduction tissue.
- Key Findings:
- Reduced activity of HCN channels (funny current, If).
- Altered L-type calcium channel activity in SA or AV node cells.
b. Calcium Imaging
- Purpose: Detects intracellular calcium cycling abnormalities in pacemaker cells.
- Method: Use of calcium-sensitive dyes (e.g., Fluo-4, Fura-2) to track calcium transients.
c. Molecular Profiling
- Purpose: Detects genetic or molecular abnormalities linked to bradycardia.
- Techniques:
- qPCR, Western Blot, Immunostaining: Measures expression of ion channels (e.g., HCN4, Cav1.3, Kv channels).
- Connexin Studies: Evaluates gap junction proteins (e.g., Connexin 43, 45) for conduction abnormalities.
4. Imaging Techniques
a. Echocardiography
- Purpose: Non-invasive visualization of cardiac structure and function.
- Findings:
- Evaluates structural causes (e.g., fibrosis, chamber enlargement) contributing to bradycardia.
- Assesses stroke volume and cardiac output.
b. MRI or CT Scans
- Purpose: Advanced imaging for structural abnormalities in the conduction system.
- Applications:
- Detects fibrosis or infiltrative diseases affecting the SA or AV node.
5. Reflex Testing
a. Valsalva Maneuver
- Purpose: Tests autonomic control over heart rate.
- Findings:
- Bradycardia triggered by exaggerated vagal response.
b. Carotid Sinus Massage
- Purpose: Evaluates baroreceptor sensitivity in suspected reflex bradycardia.
- Procedure: Gentle massage of the carotid sinus to observe bradycardia response.
6. Genetic Testing
- Purpose: Identifies hereditary conditions predisposing to bradycardia.
- Techniques:
- Whole-genome or targeted sequencing for mutations in HCN4, SCN5A, or other related genes.
- Applications: Useful in familial or congenital bradycardia cases.
7. Blood Tests
- Purpose: Detects systemic or metabolic causes of bradycardia.
- Parameters:
- Electrolyte levels (e.g., hyperkalemia or hypokalemia).
- Thyroid function (e.g., hypothyroidism leading to reduced heart rate).
- Drug toxicity levels (e.g., digoxin or beta-blockers).

Taxonomic applicability:
1. Impaired Pacemaker Activity in the SA Node
- Event Description:
- The sinoatrial (SA) node is the heart's primary pacemaker, responsible for initiating electrical impulses. Reduced automaticity of the SA node leads to a decrease in impulse generation.
- Causes:
- Dysfunction of HCN channels (funny current, If).
- Reduced sympathetic stimulation or increased parasympathetic activity.
- Intrinsic damage or fibrosis in the SA node.
- Impact: Slower generation of action potentials, resulting in a reduced heart rate.
2. Delayed Atrioventricular (AV) Conduction
- Event Description:
- The AV node conducts impulses from the atria to the ventricles. Delayed conduction through the AV node can prolong the PR interval or result in blocked impulses.
- Causes:
- Impaired L-type Ca²⁺ channel activity.
- Increased vagal tone reducing conduction velocity.
- Structural changes (fibrosis or ischemia) in the AV node.
- Impact: Slowed transmission of impulses, contributing to bradycardia or heart block.
3. Reduced Impulse Propagation in the His-Purkinje System
- Event Description:
- Electrical signals are transmitted to the ventricles via the His-Purkinje system. Slowed conduction in this system can reduce the overall heart rate.
- Causes:
- Degenerative changes or fibrosis in the conduction system.
- Blocked or slowed conduction due to electrolyte imbalances (e.g., hyperkalemia).
- Impact: Prolonged QRS duration and bradycardia.
4. Extrinsic Modulation by the Autonomic Nervous System
- Event Description:
- Autonomic nervous system imbalance can modulate the heart rate:
- Increased parasympathetic (vagal) tone slows the SA and AV nodes.
- Decreased sympathetic tone reduces pacemaker activity and conduction velocity.
- Causes:
- Reflex bradycardia (e.g., carotid sinus stimulation).
- Neurogenic factors (e.g., vasovagal syncope).
- Impact: Systemic slowing of the heart rate.
5. Pharmacological or Exogenous Influences
- Event Description:
- Certain drugs or toxins directly affect the ion channels and conduction pathways involved in cardiac pacing and conduction.
- Common Agents:
- Beta-blockers (reduce sympathetic tone).
- Calcium channel blockers (slow SA and AV nodal activity).
- Antiarrhythmic drugs (e.g., amiodarone, digoxin).
- Impact: Bradycardia as a side effect or intended pharmacological action.
6. Structural Remodeling of the Conduction System
- Event Description:
- Age-related or pathological remodeling (e.g., fibrosis, ischemia) of the heart's conduction system slows electrical signal propagation.
- Causes:
- Aging, ischemic heart disease, myocarditis.
- Infiltrative diseases (e.g., sarcoidosis, amyloidosis).
- Impact: Chronic bradycardia due to impaired conduction pathways.
7. Metabolic and Endocrine Influences
- Event Description:
- Metabolic or hormonal imbalances alter the electrophysiological properties of the heart.
- Examples:
- Hypothyroidism: Reduces metabolic activity and heart rate.
- Hyperkalemia: Depresses conduction velocity and automaticity.
- Impact: Bradycardia as a systemic effect.
8. Genetic and Congenital Factors
- Event Description:
- Mutations in genes coding for ion channels or gap junction proteins affect pacemaker activity and conduction.
- Examples:
- HCN4 mutations: Impair If current and pacemaker activity.
- SCN5A mutations: Affect sodium channel function in conduction.
- Impact: Congenital bradycardia or predisposition to arrhythmias.
9. Environmental or Reflex Triggers
- Event Description:
- External triggers can provoke reflexive or situational bradycardia.
- Examples:
- Hypothermia: Slows metabolic and cardiac activity.
- Valsalva maneuver or carotid sinus massage: Increases vagal stimulation.
- Impact: Temporary slowing of the heart rate.

References:
Choi, B.-R., Ziv, O., & Salama, G. (2023). "Conduction delays across the specialized conduction system of the heart: Revisiting atrioventricular node (AVN) and Purkinje-ventricular junction (PVJ) delays." Frontiers in Cardiovascular Medicine, 10, 1158480.
Antzelevitch, C., & Yan, G.-X. (2016). "J-Wave syndromes expert consensus conference report: Emerging concepts and gaps in knowledge." Heart Rhythm, 13(10), e295–e324.
Markiewicz-Łoskot, G., Kolarczyk, E., Mazurek, B., Łoskot, M., & Szydłowski, L. (2020). "Prolongation of electrocardiographic T wave parameters recorded during the head-up tilt table test as independent markers of syncope severity in children." International Journal of Environmental Research and Public Health, 17(18), 6605.
Schwartz, P. J., Ackerman, M. J., Antzelevitch, C., Bezzina, C. R., Borggrefe, M., Cuneo, B. F., & Wilde, A. A. M. (2020). "Inherited cardiac arrhythmias." Nature Reviews Disease Primers, 6(1), 58.
Di Diego, J. M., Patocskai, B., Barajas-Martinez, H., Borbáth, V., Ackerman, M. J., Burashnikov, A., & Antzelevitch, C. (2020). "Acacetin suppresses the electrocardiographic and arrhythmic manifestations of the J wave syndromes." PLOS ONE, 15(11), e0242747.